hsa-miR-4260
Mus musculus, miRTarBase

Content: experimentally tested microRNA to target interactions; genes are those of the organism named

Weak evidence from HITS-CLIP聽, PMID 24038734 (1):
Dnajc6
